Organism: Homo sapiens
Source: HumanCyc 17.1

Steps:
1. ammonia + L-glutamate + ATP => ADP + phosphate + L-glutamine (EC 6.3.1.2)
   enzyme: Glutamine synthetase, encoded by GLUL. Note: The relative molecular mass of the glutamine synthetase subunit purified from human brain was determined by SDS-PAGE. On two-dimensional electrophoresis the subunits showed heterogeneity, with isoelectric points of 7.07, 7.12 and 7.2 [PMID 8551033].
   enzyme: glutamine synthetase, gene not recorded
   enzyme: glutamine synthetase, encoded by GLUL; cofactors: Mg2+; evidence: experimental, PMID 8551033, 9359847. Note: Glutamine synthetase catalyzes the biosynthesis of glutamine from glutamate and ammonia in an ATP-dependent reaction. The kinetic constants given here are for purified, recombinant human glutamine synthetase expressed in Escherichia coli [PMID 9359847]. The relative molecular mass of native glutamine synthetase purified from human brain was estimated to be 360-400 kD as determined by native gel electrophoresis, suggesting an octameric subunit structure [PMID 8551033]. Recombinant human glutamine synthetase has been expressed in Escherichia coli, purified, and characterized [PMID 9359847]. Glutamine synthetase is a key enzyme of nitrogen metabolism found in all domains of life. Phylogenetic analysis of glutamine synthetase genes has suggested that they are among the oldest functioning genes in the history of evolution [PMID 8096645]. There are three types of glutamine synthetase, differing in relative molecular mass and number of subunits. Glutamine synthetase type I, found mostly in bacteria and archaea, is a well-studied homododecamer with subunits of 44-60 kD. It is built from two back-to-back hexameric rings. Glutamine synthetase type II is found mostly in eukaryotes and some soil bacteria, but has been also described in a halophilic archaeon [PMID 17020556]. It is a homooctamer with subunits of 35-50 kD. Type III glutamine synthetase has been described in anaerobic bacteria and cyanobacteria, and is a homohexamer with subunits of approximately 75 kD. The active site residues of all three types of glutamine synthetase are conserved. In [PMID 17020556, 16237031, 16884924]. The vertebrate enzyme is the product of a single gene, but mitochondrial and cytosolic isozymes are found, depending upon tissue (in [PMID 14583610]). In humans, this ubiquitous enzyme if found in high concentrations in liver, brain and muscle. In human liver it is localized to a subpopulation of perivenous parenchymal cells; in brain it is mainly found in the cytoplasm of astrocytes; and in skeletal muscle it is expressed in most cells. Mutations in the gene encoding glutamine synthetase have been identified, and are associated with severely reduced enzyme activity and fatality during the neonatal period (reviewed in [PMID 16763901]).

Genes (1): GLUL

Pathway name: glutamine biosynthesis I

Identifier: GLNSYN-PWY
Synonyms: glutamine - glutamate pathway
Pathway class: Ammonia Assimilation; L-glutamine Biosynthesis
Evidence: computational, experimental

Summary:
General background The amino acid glutamine is a constituent of proteins and a nitrogen donor for many biosynthetic reactions, including the biosynthesis of amino acids, purines, pyrimidines, glucosamime and carbamoyl phosphate. The biosynthesis of glutamine is catalyzed by glutamine synthetase, a key enzyme of nitrogen metabolism. About this pathway There are three types of glutamine synthetase. Glutamine synthetase type II is found in humans. It is a homooctamer [PMID 16884924].
